# NrdR regulon

Organism: Streptococcus gallolyticus UCN34
Source: RegPrecise 3
Regulator type: Transcription factor
Regulation mode: repressor
Size: 6 genes in 2 operons
Method: comparative genomics reconstruction; positions are relative to the first gene's start codon

Regulated operons:
- nrdD-SDEG_2077-SAG2083-nrdG. Sites: ACGCAATATCTTGTGG at -94 (score 4.9); CCACAAGATATTGATT at -62 (score 5.3). Genes: nrdD (GALLO_2185): Ribonucleotide reductase of class III (anaerobic), large subunit (EC 1.17.4.2); SDEG_2077 (GALLO_2184): Conserved hypothetical protein; SAG2083 (GALLO_2183): Predicted acetyltransferase (EC 2.3.1.-); nrdG (GALLO_2182): Ribonucleotide reductase of class III (anaerobic), activating protein (EC 1.97.1.4).
- ndrH-nrdE. Sites: TTACAATATTTTGTGT at -146 (score 4.6); ATACTATATATTGTGT at -114 (score 5.4). Genes: ndrH (GALLO_0706): Glutaredoxin-like protein NrdH; nrdE (GALLO_0705): Ribonucleotide reductase of class Ib (aerobic), alpha subunit (EC 1.17.4.1).

Biological process: Deoxyribonucleotide biosynthesis
Effector: Deoxyribonucleotides
Regulator family: NrdR
Regulator locus tag: GALLO_1824
Regulog: NrdR - Streptococcaceae
